# Toluene degradation (ec00623)

Organism: Escherichia coli K-12 MG1655
Source: ECMDB

## Proteins
Putative carboxymethylenebutenolidase (ysgA, b3830, P56262)

## Metabolites
2-Maleylacetate; 4-Hydroxybenzoic acid; Cis-4-Carboxymethylenebut-2-en-4-olide; Fumaric acid; Succinic acid; Succinyl-CoA; Water